Taurodeoxycholic Acid
Leucoraja erinaceus, Comparative Toxicogenomics Database, MeSH D013657

Taurodeoxycholic Acid results in increased activity of protein:
- NR1H5 (PMID 17567710)
